Aminosalicylic acid derivative
KEGG drug group DG01668
Also called: Structure

## Class
Other

## Members
Olsalazine
D08295  Olsalazine (INN)
D00727  Olsalazine sodium (USAN)  <US>
Balsalazide
D07488  Balsalazide (INN)
D02715  Balsalazide disodium (USP)  <US>
Aminosalicylic acid
D00162  Aminosalicylic acid (USP)  <US>
D00875  Aminosalicylate sodium (USP)
D05460  Phenyl aminosalicylate (USAN); Fenamisal (INN)
Para-aminosalicylate
D03368  Calcium para-aminosalicylate (JP17)  <JP>
D01643  Aluminoparaaminosalicylate calcium hydrate (JAN)  <JP>
D00377  Mesalamine (USP); Mesalazine (JP17/INN)  <JP/US>
D00448  Sulfasalazine (USP/INN); Salazosulfapyridine (JP17)  <JP/US>
D00875  Aminosalicylate sodium (USP)
